MNXR147112: alpha-D-glucose-1-phosphate:alpha-D-glucose-1-phosphate 4-alpha-D-glucosyltransferase (dephosphorylating)

Reaction: D-maltose + 2 phosphate = 2 alpha-D-glucose 1-phosphate + H2O
Mass and charge balanced.
Compounds:
- D-maltose (MNXM1106000; chebi:17306), C12H22O11, charge 0, SMILES OC[C@H]1O[C@H](O[C@H]2[C@H](O)[C@@H](O)C(O)O[C@@H]2CO)[C@H](O)[C@@H](O)[C@@H]1O
- phosphate (MNXM9; chebi:43474), HO4P, charge -2, SMILES [H]OP(=O)([O-])[O-]
- alpha-D-glucose 1-phosphate (MNXM1364214; chebi:58601), C6H11O9P, charge -2, SMILES O=P([O-])([O-])O[C@H]1O[C@H](CO)[C@@H](O)[C@H](O)[C@H]1O
- H2O (WATER; mnx:WATER), H2O, charge 0, SMILES [H]O[H]
EC numbers: 2.4.1.139 (maltose synthase)

The same reaction in each source database:
- KEGG R00957 (alpha-D-glucose-1-phosphate:alpha-D-glucose-1-phosphate 4-alpha-D-glucosyltransferase (dephosphorylating)): 2 D-Glucose 1-phosphate + H2O <=> Maltose + 2 Orthophosphate
- MetaCyc MALTOSE-SYNTHASE-RXN: 2 alpha-D-glucopyranose 1-phosphate + H2O = maltose + 2 phosphate
- Rhea 22320: 2 alpha-D-glucose 1-phosphate + H2O = D-maltose + 2 phosphate
- ModelSEED rxn00703 (alpha-D-Glucose-1-phosphate:alpha-D-glucose-1-phosphate 4-alpha-D-glucosyltransferase (dephosphorylating); 4-alpha-D-glucosyltransferase (dephosphorylating); R00957; alpha-D-Glucose-1-phosphate:alpha-D-glucose-1-phosphate; alpha-D-glucose-1-phosphate:alpha-D-glucose-1-phosphate 4-alpha-D-glucosyltransferase; alpha-D-glucose-1-phosphate:alpha-D-glucose-1-phosphate 4-alpha-D-glucosyltransferase (dephosphorylating); maltose synthase): H2O + 2 Glucose-1-phosphate = 2 Phosphate + Maltose
- ModelSEED rxn15103 (alpha-D-Glucose-1-phosphate:alpha-D-glucose-1-phosphate 4-alpha-D-glucosyltransferase (dephosphorylating); 4-alpha-D-glucosyltransferase (dephosphorylating); R00957; alpha-D-Glucose-1-phosphate:alpha-D-glucose-1-phosphate; alpha-D-glucose-1-phosphate:alpha-D-glucose-1-phosphate 4-alpha-D-glucosyltransferase; alpha-D-glucose-1-phosphate:alpha-D-glucose-1-phosphate 4-alpha-D-glucosyltransferase (dephosphorylating); maltose synthase): H2O + 2 Glucose-1-phosphate = 2 Phosphate + Maltose
- ModelSEED rxn15568 (alpha-D-glucose-1-phosphate:alpha-D-glucose-1-phosphate 4-alpha-D-glucosyltransferase; 4-alpha-D-glucosyltransferase (dephosphorylating); R06061; alpha-D-Glucose-1-phosphate:alpha-D-glucose-1-phosphate; alpha-D-Glucose-1-phosphate:alpha-D-glucose-1-phosphate 4-alpha-D-glucosyltransferase (dephosphorylating); alpha-D-glucose-1-phosphate:alpha-D-glucose-1-phosphate 4-alpha-D-glucosyltransferase (dephosphorylating); maltose synthase): H2O + 2 Glucose-1-phosphate = 2 Phosphate + Maltose
